Digalacturonate + H2O <=> 2 D-Galacturonate
KEGG reaction R07413

Equation:
Digalacturonate + H2O <=> 2 D-Galacturonate

Compounds:
H2O (C00001, H2O)
D-Galacturonate (C00333, C6H10O7)
Digalacturonate (C02273, C12H18O13)

Substrate-product pairs:
D-Galacturonate / Digalacturonate (RC00049)

Pathways:
Pentose and glucuronate interconversions (map00040)
Metabolic pathways (map01100)
Microbial metabolism in diverse environments (map01120)

Modules:
Pectin degradation (M00081)

Enzymes:
galacturonan 1,4-alpha-galacturonidase (EC 3.2.1.67)

Orthologs:
galacturan 1,4-alpha-galacturonidase (K01213): Arabidopsis PGA4, AT3G07820, AT3G07830, AT3G07850, AT3G14040, AT4G18180, AT5G48140
galacturan 1,4-alpha-galacturonidase (lplD, K22933)
